Reaction: UDPglucuronate beta-D-glucuronosyltransferase(acceptor-unspecific)
KEGG reaction R04353

Equation
2-Methoxyestrone + UDP-glucuronate <=> 2-Methoxyestrone 3-glucuronide + UDP

Compounds
UDP (C00015, C9H14N2O12P2)
UDP-glucuronate (C00167, C15H22N2O18P2)
2-Methoxyestrone (C05299, C19H24O3)
2-Methoxyestrone 3-glucuronide (C11132, C25H32O9)

Substrate-product pairs
UDP / UDP-glucuronate (RC00005)
2-Methoxyestrone / 2-Methoxyestrone 3-glucuronide (RC00171)

Pathways
Steroid hormone biosynthesis (map00140)

Enzymes
glucuronosyltransferase (EC 2.4.1.17)

Orthologs
glucuronosyltransferase (UGT, K00699): human UGT2B11, UGT2A1, UGT2B28, UGT1A10, UGT1A8, UGT1A7, UGT1A6, UGT1A5, UGT1A9, UGT1A4, UGT1A1, UGT1A3, UGT2A2, UGT2B4, UGT2B7, UGT2B10, UGT2B15, UGT2B17, UGT2A3
